Estrogen synthesis and signaling pathways during ageing: from periphery to brain
Estrogen synthesis and signaling pathways during ageing: from periphery to brain. Jie Cui, et al. Trends Mol Med. ;19(3):197-209. PMC3595330, F4

There are 4 estrogen and estrogen receptor signaling pathways. Pathway 1: The nuclear-initiated estrogen signaling mediated through classical ERs leads to the transcriptional changes in estrogen-responsive genes with or without EREs. Pathway 2: The membrane initiated estrogen signaling leads to diverse cytoplasmic effects, including the regulation of membrane-based ion channels, regulation of second messenger systems, and modification of transcription factors or other membrane receptors. Pathway 3: Estrogen can also exert antioxidant effects in an ER-independent manner. Pathway 4: Ligand-independent genomic actions. Growth factors (GF) activate protein-kinase cascades, leading to phosphorylation (P) and activation of nuclear ERs at EREs.
